pegaspargase
Rattus norvegicus, Comparative Toxicogenomics Database, MeSH C042705

Pegaspargase results in increased expression of protein:
- Atf3, Atf4, Il1b, Il6 (PMID 38582373)

Pegaspargase results in decreased expression of mRNA:
- Fgf21, Klb (PMID 38582373)

Pegaspargase results in increased phosphorylation of protein:
- Eif2ak3 (PMID 38582373)

Pegaspargase affects the expression of protein:
- Fgf21 (PMID 38582373)

Interactions in context:
- GSK2656157 inhibits the reaction [pegaspargase results in decreased expression of FGF21 mRNA] (PMID 38582373)

Effects on cell and tissue processes:
- pegaspargase results in increased leukocyte migration involved in inflammatory response, in Pancreas (PMID 38582373)
